Lgr4
Organism: Mus musculus
Protein name: Leucine-rich repeat-containing G protein-coupled receptor 4

Ligands in cell-cell communication lists:
- Rspo2 (R-spondin-2): listed by Baccin 2020, Cain 2020, CellTalkDB, ConnectomeDB2025, LIANA mouse consensus, NicheNet v1, OmniPath ligrecextra, Skelly 2018; stimulation; secreted ligand; curators' verdict: correct; PMID 21693646, 21727895, 24050775, 25504990, 29752411, 29769720
- Rspo3 (R-spondin-3): listed by Baccin 2020, Cain 2020, CellTalkDB, ConnectomeDB2025, LIANA mouse consensus, NicheNet v1, OmniPath ligrecextra, Skelly 2018; stimulation; secreted ligand; curators' verdict: correct; PMID 21693646, 21727895, 21909076, 29405118, 29752411, 24050775, 25504990, 29769720
- Ndp (Norrin): listed by Baccin 2020, Cain 2020, ConnectomeDB2025, LIANA mouse consensus, NicheNet v1, OmniPath ligrecextra, Skelly 2018; inferred from the human pair; Cytokine; ecm ligand; curators' verdict: not expressed; PMID 23444378
- Rspo1 (R-spondin-1): listed by Baccin 2020, Cain 2020, CellTalkDB, ConnectomeDB2025, LIANA mouse consensus, NicheNet v1, Skelly 2018; secreted ligand; curators' verdict: not expressed; PMID 21693646, 21727895
- Rspo4 (R-spondin-4): listed by Baccin 2020, Cain 2020, CellTalkDB, ConnectomeDB2025, NicheNet v1, OmniPath ligrecextra, Skelly 2018; inferred from the human pair; stimulation; secreted ligand; curators' verdict: not expressed; PMID 21693646, 21727895, 24050775, 25504990, 29752411
- Tnfsf11 (Tumor necrosis factor ligand superfamily member 11): listed by CellTalkDB, ConnectomeDB2025, LIANA mouse consensus; PMID 27064449
- B1ASC1: listed by OmniPath ligrecextra; stimulation; PMID 21693646, 24165923, 24225776, 29752411, 24050775, 25504990, 24349440, 23756652
- Calr (Calreticulin): listed by NicheNet v1; predicted
- Dscam (Cell adhesion molecule DSCAM): listed by NicheNet v1; predicted
- Nid2 (Nidogen-2): listed by ConnectomeDB2025; inferred from the human pair; PMID 36354004